MNXR107631: protein-N(pi)-phosphohistidine:D-glucosamine 6-phosphotransferase

Reaction: alpha-D-glucosamine 6-phosphate (MNXM1104065) + H(+) (MNXM1) + Protein histidine (MNXM3704) = beta-D-glucosamine (MNXM1105684) + Protein N(pi)-phospho-L-histidine (MNXM90093)
Mass and charge balanced.
Compounds:
- alpha-D-glucosamine 6-phosphate (MNXM1104065; chebi:75989), C6H13NO8P, charge -1, SMILES [NH3+][C@@H]1[C@@H](O)[C@H](O)[C@@H](COP(=O)([O-])[O-])O[C@@H]1O
- H(+) (MNXM1; mnx:PROTON), H, charge 1, SMILES [H+]
- Protein histidine (MNXM3704; keggC:C00615), C7H8N4O2*2, charge 0, SMILES [*]NC(=O)[C@H](CC1=CNC=N1)NC([*])=O
- beta-D-glucosamine (MNXM1105684; chebi:28393), C6H13NO5, charge 0, SMILES N[C@@H]1[C@@H](O)[C@H](O)[C@@H](CO)O[C@H]1O
- Protein N(pi)-phospho-L-histidine (MNXM90093; keggC:C04261), C7H9N4O5P*2, charge 0, SMILES [*]NC(=O)[C@H](CC1=CN=CN1P(=O)(O)O)NC([*])=O
EC numbers: 2.7.1.-; 2.7.1.69 (Transferred entry: 2.7.1.191, 2.7.1.192, 2.7.1.193, 2.7.1.194, 2.7.1.195, 2.7.1.196, 2.7.1.197, 2.7.1.198, 2.7.1.199, 2.7.1.200, 2.7.1.201, 2.7.1.202, 2.7.1.203, 2.7.1.204, 2.7.1.205, 2.7.1.206, 2.7.1.207 and 2.7.1.208)

The same reaction in each source database:
- KEGG R02631 (protein-N(pi)-phosphohistidine:D-glucosamine 6-phosphotransferase): Protein N(pi)-phospho-L-histidine + D-Glucosamine <=> Protein histidine + D-Glucosamine 6-phosphate
- ModelSEED rxn06202 (Protein-N(pai)-phosphohistidine:sugar N(pai)-phosphotransferase; R02631; protein-N(pi)-phosphohistidine:D-glucosamine 6-phosphotransferase): GLUM + Protein N-pros-phosphohistidine = D-Glucosamine phosphate + Protein histidine
- ModelSEED rxn15352 (Protein-N(pai)-phosphohistidine:sugar N(pai)-phosphotransferase; R02631): beta-D-Glucosamine + Protein N-pros-phosphohistidine = D-Glucosamine phosphate + Protein histidine
